probable transcriptional regulator (PA3433); also called ywbI

Organism: Pseudomonas aeruginosa PAO1
Location: Cytoplasmic
General function: regulation of transcription, DNA-templated
Specific function: sequence-specific DNA binding transcription factor activity